Neochloris oleoabundans is worth its salt: Transcriptomic analysis under salt and nitrogen stress
Neochloris oleoabundans is worth its salt: Transcriptomic analysis under salt and nitrogen stress. Lenny de Jaeger, et al. PLoS One. 2018;13(4):e0194834. PMC5898717, F4

For the figure legend refers to . Abbreviations: SOD Superoxide dismutase; CAT Catalase; APX Ascorbate peroxidase (not annotated); MDHA monodehydroascorbate; MDHAR monodehydroascorbate reductase; DHA dehydroascorbate; DHAR dehydroascorbate reductase; GSH (reduced) Glutathione; GSSG oxidised glutathione; GSHR Glutathione reductase; Glu Glutamate; Cys Cysteine; Gly Glyceine; γ-GCSTT γ-glutamylcystein Synthetase; γ-Glu-Cys γ-glutamylcystein; GSHSTT Glutathione Synthetase; GSH-S-T glutathione S-transferase; PCST Phytochelatin synthase. * This reaction can occur enzymatically or non-enzymatically.
